metabotropic glutamate receptor 2
KEGG ortholog K04605
Symbol: GRM2

Pathways
- Phospholipase D signaling pathway (map04072)
- Neuroactive ligand-receptor interaction (map04080)
- Neuroactive ligand signaling (map04082)
- Glutamatergic synapse (map04724)
- Cocaine addiction (map05030)

Functional classification
- KEGG Orthology (KO) > Brite Hierarchies > Protein families: signaling and cellular processes > G protein-coupled receptors
- G protein-coupled receptors > Metabotropic glutamate receptor family > Glutamate (metabotropic)

Genes in model organisms
- Homo sapiens (human): GRM2, GRM3
- Mus musculus (house mouse): Grm2
- Rattus norvegicus (rat): Grm2
- Danio rerio (zebrafish): grm2a, grm2b

Cross-references
- GO: 0001641

References
- Flor PJ et al. Molecular cloning, functional expression and pharmacological characterization of the human metabotropic glutamate receptor type 2. Eur J Neurosci 7:622-9 (1995) PMID:7620613
